Relations between molecules in a Homo sapiens pathway from HumanCyc.
The pairs below are inferred automatically from reactions and complexes. Any citations are for those, not for the pair itself.

- adenosine affects PI4K2A [PMID 11244087, 11279162].
- Each of magnesium(2+), manganese(2+), zinc(2+), diphosphoric acid, hydrogenphosphate affects CDIPT [PMID 8110188, 9407135].
- heparin affects PIP4K2A [PMID 2170402, 2538472, 9367159]; PIP5K1A [PMID 2170402, 8869744].
- 1,2-diacyl-sn-glycerol 3-phosphate affects PIP5K1A [PMID 2170402, 8157686].
- calcium(2+) affects CDIPT [PMID 8110188, 9407135]; PLCB2 [PMID 1644792]; PLCD1 [PMID 9588182]; PLCG2 [PMID 12181444, 12359094].
- spermine(4+) affects PIP5K1A [PMID 2170402, 8869744].
- wortmannin affects PI4KB [PMID 9020160, 9148941, 9584208].
- CDIPT catalyses a step that precedes the step catalysed by PI4K2A [PMID 164238, 2425833, 8110188, 8662589, 9407135, 11279162 and 1 more]; PI4K2B, PI4KA [PMID 8110188, 9148941, 9407135, 10101268, 12324459]; PI4KB [PMID 164238, 2425833, 8110188, 8662589, 9148941, 9407135 and 1 more].
- PI4K2A catalyses a step that precedes the step catalysed by PIP4K2B [PMID 164238, 7852364, 8662589, 8841185, 8955136, 11279162 and 1 more]; PIP5K1A [PMID 164238, 1850246, 1851250, 2170402, 2174884, 7852364 and 23 more]; PIP5K1B, PIP5K1C [PMID 164238, 1850246, 1851250, 2174884, 7852364, 8042983 and 26 more]; PIP5KL1, PLCB1 [PMID 11279162]; PLCB3, PLCB4, PLCG1, PLCH2 [PMID 164238, 1644792, 2167438, 7607669, 7612006, 7633416 and 23 more].
- PI4K2B catalyses a step that precedes the step catalysed by PIP4K2B, PIP5KL1, PLCB1, PLCB3, PLCB4, PLCG1, PLCH2 [PMID 12324459]; PIP5K1A [PMID 2170402, 9211928, 11279162, 11923287, 12324459, 12422219 and 12 more]; PIP5K1B, PIP5K1C [PMID 9211928, 9535851, 11279162, 11923287, 12324459, 12422219 and 12 more].
- PI4KA catalyses a step that precedes the step catalysed by PIP4K2B, PIP5KL1, PLCB1, PLCB3, PLCB4, PLCG1, PLCH2 [PMID 9148941]; PIP5K1A [PMID 2170402, 9148941]; PIP5K1B, PIP5K1C [PMID 9148941, 9535851].
- PI4KB catalyses a step that precedes the step catalysed by PIP4K2B [PMID 164238, 7852364, 8662589, 8841185, 8955136, 9043658 and 6 more]; PIP5K1A [PMID 164238, 1850246, 1851250, 2170402, 2174884, 7852364 and 12 more]; PIP5K1B, PIP5K1C [PMID 164238, 1850246, 1851250, 2174884, 7852364, 7961848 and 12 more]; PIP5KL1, PLCB1 [PMID 9148941]; PLCB3, PLCB4, PLCG1, PLCH2 [PMID 164238, 1644792, 2167438, 7607669, 7612006, 7633416 and 23 more].
- PIP4K2A catalyses a step that precedes the step catalysed by PLCB1, PLCB2 [PMID 1333955, 1374290, 1376928, 1599430, 1644792, 1705565 and 30 more]; PLCB3 [PMID 164238, 1333955, 1374290, 1376928, 1599430, 1644792 and 50 more]; PLCB4, PLCG1 [PMID 164238, 1333955, 1644792, 2167438, 2538472, 2550068 and 42 more]; PLCD1 [PMID 164238, 1333955, 1644792, 2167438, 2538472, 2550068 and 39 more]; PLCD3, PLCE1, PLCH1, PLCH2, PLCZ1 [PMID 164238, 1333955, 1644792, 2167438, 2538472, 2550068 and 38 more]; PLCD4 [PMID 164238, 1644792, 2167438, 2538472, 7607669, 7612006 and 22 more]; PLCG2 [PMID 164238, 1333955, 1374290, 1374684, 1376928, 1381348 and 171 more].
- Each of PIP4K2B, PIP4K2C catalyses a step that precedes the step catalysed by PLCB1, PLCB2 [PMID 1333955, 1374290, 1376928, 1599430, 1644792, 1705565 and 29 more]; PLCB3 [PMID 164238, 1333955, 1374290, 1376928, 1599430, 1644792 and 49 more]; PLCB4, PLCG1 [PMID 164238, 1333955, 1644792, 2167438, 2550068, 2841328 and 41 more]; PLCD1 [PMID 164238, 1333955, 1644792, 2167438, 2550068, 2841328 and 38 more]; PLCD3, PLCE1, PLCH1, PLCH2, PLCZ1 [PMID 164238, 1333955, 1644792, 2167438, 2550068, 2841328 and 37 more]; PLCD4 [PMID 164238, 1644792, 2167438, 7607669, 7612006, 7633416 and 20 more]; PLCG2 [PMID 164238, 1333955, 1374290, 1374684, 1376928, 1381348 and 170 more].
- PIP5K1A catalyses a step that precedes the step catalysed by PLCB1, PLCB2 [PMID 1319997, 1328213, 1333955, 1374290, 1376928, 1599430 and 76 more]; PLCB3 [PMID 164238, 1319997, 1328213, 1333955, 1374290, 1376928 and 96 more]; PLCB4 [PMID 164238, 1333955, 1644792, 2167438, 2170402, 2550068 and 51 more]; PLCD1 [PMID 164238, 1333955, 1644792, 2167438, 2170402, 2550068 and 48 more]; PLCD3, PLCE1, PLCH1, PLCH2, PLCZ1 [PMID 164238, 1333955, 1644792, 2167438, 2170402, 2550068 and 47 more]; PLCD4 [PMID 164238, 1644792, 2167438, 2170402, 7607669, 7612006 and 21 more]; PLCG1 [PMID 164238, 1319997, 1333955, 1644792, 1708307, 2167438 and 81 more]; PLCG2 [PMID 164238, 1319997, 1333955, 1374290, 1374684, 1376928 and 207 more].
- PIP5K1B catalyses a step that precedes the step catalysed by PLCB1, PLCB2 [PMID 1328213, 1333955, 1374290, 1376928, 1599430, 1644792 and 72 more]; PLCB3 [PMID 164238, 1328213, 1333955, 1374290, 1376928, 1599430 and 92 more]; PLCB4 [PMID 164238, 1333955, 1644792, 2167438, 2550068, 2841328 and 51 more]; PLCD1 [PMID 164238, 1333955, 1644792, 2167438, 2550068, 2841328 and 48 more]; PLCD3, PLCE1, PLCH1, PLCH2, PLCZ1 [PMID 164238, 1333955, 1644792, 2167438, 2550068, 2841328 and 47 more]; PLCD4 [PMID 164238, 1644792, 2167438, 7607669, 7612006, 7633416 and 21 more]; PLCG1 [PMID 164238, 1333955, 1644792, 1708307, 2167438, 2550068 and 74 more]; PLCG2 [PMID 164238, 1333955, 1374290, 1374684, 1376928, 1381348 and 203 more].
- PIP5K1C catalyses a step that precedes the step catalysed by PLCB1, PLCB2 [PMID 1328213, 1333955, 1374290, 1376928, 1599430, 1644792 and 72 more]; PLCB3 [PMID 164238, 1328213, 1333955, 1374290, 1376928, 1599430 and 92 more]; PLCB4 [PMID 164238, 1333955, 1644792, 2167438, 2550068, 2841328 and 51 more]; PLCD1 [PMID 164238, 1333955, 1644792, 2167438, 2550068, 2841328 and 48 more]; PLCD3, PLCE1, PLCH1, PLCH2, PLCZ1 [PMID 164238, 1333955, 1644792, 2167438, 2550068, 2841328 and 47 more]; PLCD4 [PMID 164238, 1644792, 2167438, 7607669, 7612006, 7633416 and 21 more]; PLCG1 [PMID 164238, 1333955, 1644792, 1708307, 2167438, 2550068 and 77 more]; PLCG2 [PMID 164238, 1333955, 1374290, 1374684, 1376928, 1381348 and 203 more].
- PIP5KL1 catalyses a step that precedes the step catalysed by PLCB1, PLCB3, PLCB4, PLCD3, PLCD4, PLCG1, PLCH1, PLCH2, PLCZ1; PLCB2 [PMID 1644792]; PLCD1 [PMID 9588182]; PLCE1 [PMID 11022047]; PLCG2 [PMID 12181444, 12359094].
- a 1-phosphatidyl-1D-myo-inositol is consumed under control of PI4K2A [PMID 11279162]; PI4K2B [PMID 12324459]; PI4KA, PI4KB [PMID 9148941].
- 1-phosphatidyl-1D-myo-inositol 5-phosphate is consumed under control of PIP4K2A [PMID 2538472, 9367159]; PIP4K2C.
- myo-inositol is consumed under control of CDIPT [PMID 2425833, 8110188, 9407135].
- 1-phosphatidyl-1D-myo-inositol 4-phosphate is consumed under control of PIP4K2B, PIP5KL1; PIP5K1A [PMID 2170402, 9211928, 12422219, 15459103, 15464023, 16707488 and 9 more]; PIP5K1B, PIP5K1C [PMID 9211928, 9535851, 12422219, 15459103, 15464023, 16707488 and 9 more].
- CDP-diacylglycerol is consumed under control of CDIPT [PMID 8110188, 9407135].
- 1-phosphatidyl-1D-myo-inositol 4,5-bisphosphate is consumed under control of PLCB1 [PMID 11672421, 11752597, 15219998, 15343367, 17376402]; PLCB2 [PMID 1644792, 11672421, 11752597, 15219998, 15343367, 17376402]; PLCB3, PLCB4 [PMID 1644792, 2167438, 7607669, 7612006, 7633416, 7789993 and 21 more]; PLCD1 [PMID 1644792, 2167438, 7607669, 7612006, 7633416, 7789993 and 17 more]; PLCD3, PLCD4, PLCE1, PLCH1, PLCH2, PLCZ1 [PMID 1644792, 2167438, 7607669, 7612006, 7633416, 7789993 and 16 more]; PLCG1 [PMID 1644792, 2167438, 7486687, 7607669, 7612006, 7633416 and 27 more]; PLCG2 [PMID 1644792, 2167438, 7607669, 7612006, 7633416, 7789993 and 26 more].
- a 1-phosphatidyl-1D-myo-inositol is used to produce 1-phosphatidyl-1D-myo-inositol 4-phosphate.
- Each of 1-phosphatidyl-1D-myo-inositol 5-phosphate, 1-phosphatidyl-1D-myo-inositol 4-phosphate is used to produce 1-phosphatidyl-1D-myo-inositol 4,5-bisphosphate.
- myo-inositol is used to produce a 1-phosphatidyl-1D-myo-inositol; cytidine 5'-monophosphate(2-) [PMID 2425833, 9407135].
- CDP-diacylglycerol is used to produce a 1-phosphatidyl-1D-myo-inositol, cytidine 5'-monophosphate(2-).
- 1-phosphatidyl-1D-myo-inositol 4,5-bisphosphate is used to produce 1,2-diacyl-sn-glycerol; 1D-myo-inositol 1,4,5-trisphosphate(6-) [PMID 1644792, 2167438, 7607669, 7612006, 7633416, 7789993 and 17 more].
- CDIPT controls production of a 1-phosphatidyl-1D-myo-inositol [PMID 8110188, 9407135]; cytidine 5'-monophosphate(2-) [PMID 2425833, 8110188, 9407135].
- PI4K2A controls production of 1-phosphatidyl-1D-myo-inositol 4-phosphate [PMID 9405935, 10101268, 10559940, 11279162, 11923287, 12324459].
- Each of PI4K2B, PI4KA, PI4KB controls production of 1-phosphatidyl-1D-myo-inositol 4-phosphate [PMID 9148941, 9405935, 10101268, 10559940, 11279162, 11923287 and 1 more].
- PIP4K2A controls production of 1-phosphatidyl-1D-myo-inositol 4,5-bisphosphate [PMID 164238, 2538472, 7852364, 8841185, 8955136, 9367159].
- Each of PIP4K2B, PIP4K2C controls production of 1-phosphatidyl-1D-myo-inositol 4,5-bisphosphate [PMID 164238, 7852364, 8841185, 8955136].
- PIP5K1A controls production of 1-phosphatidyl-1D-myo-inositol 4,5-bisphosphate [PMID 164238, 2170402, 7852364, 8841185, 8955136].
- Each of PIP5K1B, PIP5K1C controls production of 1-phosphatidyl-1D-myo-inositol 4,5-bisphosphate [PMID 164238, 7852364, 8841185, 8955136, 9535851].
- PIP5KL1 controls production of 1-phosphatidyl-1D-myo-inositol 4,5-bisphosphate.
- PLCB1 controls production of 1,2-diacyl-sn-glycerol [PMID 1333955, 1374290, 1376928, 1599430, 1644792, 1705565 and 20 more]; 1D-myo-inositol 1,4,5-trisphosphate(6-) [PMID 1333955, 1374290, 1376928, 1599430, 1644792, 1705565 and 25 more].
- PLCB2 controls production of 1,2-diacyl-sn-glycerol [PMID 1333955, 1374290, 1376928, 1599430, 1644792, 1705565 and 20 more]; 1D-myo-inositol 1,4,5-trisphosphate(6-) [PMID 1333955, 1374290, 1376928, 1599430, 1644792, 1705565 and 24 more].
- PLCB3 controls production of 1,2-diacyl-sn-glycerol [PMID 1333955, 1374290, 1376928, 1599430, 1644792, 1705565 and 20 more]; 1D-myo-inositol 1,4,5-trisphosphate(6-) [PMID 1333955, 1374290, 1376928, 1599430, 1644792, 1705565 and 40 more].
- Each of PLCB4, PLCG1 controls production of 1,2-diacyl-sn-glycerol [PMID 1333955, 1644792, 2550068, 2841328, 7890667, 8407970 and 12 more]; 1D-myo-inositol 1,4,5-trisphosphate(6-) [PMID 1333955, 1644792, 2167438, 2550068, 2841328, 7607669 and 32 more].
- PLCD1 controls production of 1,2-diacyl-sn-glycerol [PMID 1333955, 1644792, 2550068, 2841328, 7890667, 8407970 and 13 more]; 1D-myo-inositol 1,4,5-trisphosphate(6-) [PMID 1333955, 1644792, 2167438, 2550068, 2841328, 7607669 and 29 more].
- Each of PLCD3, PLCE1, PLCH1, PLCH2, PLCZ1 controls production of 1,2-diacyl-sn-glycerol [PMID 1333955, 1644792, 2550068, 2841328, 7890667, 8407970 and 12 more]; 1D-myo-inositol 1,4,5-trisphosphate(6-) [PMID 1333955, 1644792, 2167438, 2550068, 2841328, 7607669 and 28 more].
- PLCD4 controls production of 1,2-diacyl-sn-glycerol [PMID 15037625, 15140260]; 1D-myo-inositol 1,4,5-trisphosphate(6-) [PMID 1644792, 2167438, 7607669, 7612006, 7633416, 7789993 and 17 more].
- PLCG2 controls production of 1,2-diacyl-sn-glycerol [PMID 1333955, 1374290, 1376928, 1599430, 1644792, 1705565 and 21 more]; 1D-myo-inositol 1,4,5-trisphosphate(6-) [PMID 1333955, 1374290, 1376928, 1599430, 1644792, 1705565 and 41 more].
- myo-inositol reacts with CDP-diacylglycerol.

Genes (25): CDIPT, PI4K2A, PI4K2B, PI4KA, PI4KB, PIP4K2A, PIP4K2B, PIP4K2C, PIP5K1A, PIP5K1B, PIP5K1C, PIP5KL1, PLCB1, PLCB2, PLCB3, PLCB4, PLCD1, PLCD3, PLCD4, PLCE1, PLCG1, PLCG2, PLCH1, PLCH2, PLCZ1
Small molecules (20): 1,2-diacyl-sn-glycerol; 1,2-diacyl-sn-glycerol 3-phosphate; 1-phosphatidyl-1D-myo-inositol 4,5-bisphosphate; 1-phosphatidyl-1D-myo-inositol 4-phosphate; 1-phosphatidyl-1D-myo-inositol 5-phosphate; 1D-myo-inositol 1,4,5-trisphosphate(6-); CDP-diacylglycerol; a 1-phosphatidyl-1D-myo-inositol; adenosine; calcium(2+); cytidine 5'-monophosphate(2-); diphosphoric acid; heparin; hydrogenphosphate; magnesium(2+); manganese(2+); myo-inositol; spermine(4+); wortmannin; zinc(2+)

Pathway: D-myo-inositol (1,4,5)-trisphosphate biosynthesis